MNXR203923: reaction in the MetaNetX namespace

Reaction: 3-alpha,5beta-dihydroxy-pravastatin / 3-alpha5beta6beta-trihydroxy pravastatin [side 1] = 3-alpha,5beta-dihydroxy-pravastatin / 3-alpha5beta6beta-trihydroxy pravastatin [side 2]
Mass and charge balanced. Transport between compartments.
Compounds:
- 3-alpha,5beta-dihydroxy-pravastatin / 3-alpha5beta6beta-trihydroxy pravastatin (MNXM1581147; vmhM:35dhpvs), C23H34NaO9, charge -1, SMILES CCC(C)C(=O)OC1CC(O)C(O)=C2C=C([O-])C(C)C(CCC(O)CC(O)CC(=O)[O-])C21.[Na+]

The same reaction in each source database:
- VMH 35DHPVSitr: 3-alpha,5beta-dihydroxy-pravastatin / 3-alpha5beta6beta-trihydroxy pravastatin [endoplasmic reticulum] => 3-alpha,5beta-dihydroxy-pravastatin / 3-alpha5beta6beta-trihydroxy pravastatin [cytosol]
- VMH 35DHPVStep: 3-alpha,5beta-dihydroxy-pravastatin / 3-alpha5beta6beta-trihydroxy pravastatin [cytosol] => 3-alpha,5beta-dihydroxy-pravastatin / 3-alpha5beta6beta-trihydroxy pravastatin [extracellular]
